Pathway figure: Cross-talk between p21-activated kinase 4 and ERA signaling triggers endometrial cancer cell proliferation
Paper: Cross-talk between p21-activated kinase 4 and ERα signaling triggers endometrial cancer cell proliferation. Tao Su, et al. Oncotarget. 2017 Sep 15;8(40):68083-68094. PMC5620238, Figure 7
Text mining of the figure suggests these Homo sapiens genes: AKT1, PIK3R3, AKT3, PAK4, CCND1, ESR1, PIK3R6, PIK3R4, AKT2, PIK3CG, PIK3CD, PIK3CB, PIK3R5, PIK3CA

Caption: Estrogen increases Pak4 expression and activation via PI3K/AKT pathway, the increased and activated Pak4 in turn enhances ERα transcriptional activity and cyclin D1 expression, which facilitates EC cell proliferation.
